D-Glyceraldehyde 3-phosphate = Dihydroxy-acetone phosphate ( Fructose and Mannose metabolism )

Organism: Pan troglodytes
Source: INOH (Pathway Commons 12) MI0024749

Steps:

(1) Isomerization
Reaction: Dihydroxy-acetone phosphate <=> D-Glyceraldehyde 3-phosphate
Takes place in: cell
Catalysed by: TPI1
Follows, from another pathway: D-Fructose 1-phosphate = Dihydroxy-acetone phosphate + D-Glyceraldehyde ( Fructose and Mannose metabolism )

Genes (1): TPI1